Data on one enzyme class from the literature (BRENDA)
Reaction: S-adenosyl-L-methionine + macrocin = S-adenosyl-L-homocysteine + tylosin

Natural substrates and products:
- S-adenosyl-L-methionine + macrocin -> S-adenosylhomocysteine + tylosin (enzyme catalyzes 3'''-O-methylation of bound 2'''-O-methylated 6-deoxy-D-allose); Streptomyces fradiae [Kreuzman 1988]
- S-adenosyl-L-methionine + macrocin -> S-adenosylhomocysteine + tylosin (terminal and main rate-limiting step in tylosin biosynthesis); Streptomyces fradiae [Seno 1981, Bauer 1988, Yeh 1984]

Substrates and products:
- demethylmacrocin, demethyllactenocin, N5-methyltetrahydrofolate, betaine, choline, methylthioadenosine and methionine are not substrates; Streptomyces fradiae [Bauer 1988]
- S-adenosyl-L-methionine + 20-dihydrolactenocin -> S-adenosyl-L-homocysteine + ?; Streptomyces fradiae [Bauer 1988]
- S-adenosyl-L-methionine + demethyllactenocin -> S-adenosyl-L-homocysteine + 2'''-O-demethyldesmycosin; Streptomyces fradiae [Kim 2016]
- S-adenosyl-L-methionine + demethylmacrocin -> S-adenosyl-L-homocysteine + 2'''-O-demethyltylosin; Streptomyces fradiae [Kim 2016]
- S-adenosyl-L-methionine + dihydromacrocin -> S-adenosyl-L-homocysteine + ?; Streptomyces fradiae [Bauer 1988]
- S-adenosyl-L-methionine + lactenocin -> S-adenosyl-L-homocysteine + desmycosin; Streptomyces fradiae [Bauer 1988, Kreuzman 1988, Kim 2016]
- S-adenosyl-L-methionine + macrocin -> S-adenosyl-L-homocysteine + tylosin; Streptomyces fradiae [Seno 1981, Bauer 1988, Yeh 1984, Kreuzman 1988]

Metals and ions:
- Co2+ (can substitute Mg2+); Streptomyces fradiae [Bauer 1988, Kreuzman 1988]
- Co2+ (stimulated by cobalt chloride); Streptomyces fradiae [Yeh 1984]
- Fe2+ (stimulated by iron (II) sulfate); Streptomyces fradiae [Yeh 1984]
- Mg2+ (required for maximal activity); Streptomyces fradiae [Seno 1981, Bauer 1988, Kreuzman 1988]
- Mg2+ (stimulated by magnesium sulfate); Streptomyces fradiae [Yeh 1984]
- Mn2+ (can substitute Mg2+); Streptomyces fradiae [Bauer 1988, Kreuzman 1988]
- Mn2+ (stimulated by manganese sulfate); Streptomyces fradiae [Yeh 1984]
- Zn2+ (stimulated by zinc sulfate); Streptomyces fradiae [Yeh 1984]

Inhibitors (-):
- A9145C; Streptomyces fradiae [Kreuzman 1988]
- demethyllactenocin; Streptomyces fradiae [Bauer 1988, Kreuzman 1988]
- Demethylmacrocin; Streptomyces fradiae [Bauer 1988, Kreuzman 1988]
- Desmycosin (weak inhibition); Streptomyces fradiae [Bauer 1988, Kreuzman 1988]
- macrocin; Streptomyces fradiae [Seno 1981]
- Relomycin; Streptomyces fradiae [Yeh 1984]
- Relomycin (weak inhibition); Streptomyces fradiae [Bauer 1988, Kreuzman 1988]
- S-adenosyl-L-homocysteine; Streptomyces fradiae [Bauer 1988]
- S-adenosyl-L-homocysteine (not D-enantiomer); Streptomyces fradiae [Kreuzman 1988]
- sinefungin (competitive inhibition, potent inhibitor); Streptomyces fradiae [Bauer 1988, Kreuzman 1988]
- tylosin; Streptomyces fradiae [Seno 1981, Bauer 1988]
- tylosin (weak inhibition); Streptomyces fradiae [Kreuzman 1988]

Ki:
- 0.00006 mM for sinefungin; Streptomyces fradiae [Bauer 1988, Kreuzman 1988]
- 0.00025 mM for sinefungin; Streptomyces fradiae [Bauer 1988]
- 0.005 mM for Demethylmacrocin; Streptomyces fradiae [Bauer 1988]
- 0.006 mM for 4'-demethyllactenocin; Streptomyces fradiae [Bauer 1988]
- 0.008 mM for S-adenosyl-L-homocysteine (fixed substrate macrocin); Streptomyces fradiae [Bauer 1988]
- 0.023 mM for Desmycosin (fixed substrate S-adenosyl-L-methionine); Streptomyces fradiae [Bauer 1988]
- 0.025 mM for S-adenosyl-L-homocysteine (fixed substrate S-adenosyl-L-methionine); Streptomyces fradiae [Bauer 1988]
- 0.026 mM for Desmycosin (fixed substrate macrocin); Streptomyces fradiae [Bauer 1988]
- 0.079 mM for tylosin (fixed substrate S-adenosyl-L-methionine); Streptomyces fradiae [Bauer 1988]
- 0.217 mM for tylosin (fixed substrate lactenocin); Streptomyces fradiae [Bauer 1988]

KM:
- 0.005 mM for macrocin; Streptomyces fradiae [Kreuzman 1988]
- 0.007 mM for lactenocin; Streptomyces fradiae [Kreuzman 1988]
- 0.022 mM for S-adenosyl-L-methionine (lactenocin as substrate); Streptomyces fradiae [Kreuzman 1988]
- 0.023 mM for S-adenosyl-L-methionine (macrocin as substrate); Streptomyces fradiae [Kreuzman 1988]
- 0.029 mM for S-adenosyl-L-methionine; Streptomyces fradiae [Yeh 1984]
- 0.033 mM for macrocin; Streptomyces fradiae [Yeh 1984]

Specific activity:
- 0.061 µmol/min/mg; Streptomyces fradiae [Bauer 1988]

Function:
- metabolism (TylF-catalyzed C3'''-O-methylation of the 6-deoxy-D-allose moiety can precede the C2'''-O-methylation catalyzed by TylE when TylF is overexpressed in the absence of TylE. TylF has a preference for macrocin/lactenocin over demethylmacrocin/demethyllactenocin); Streptomyces fradiae [Kim 2016]

Subunits:
- dimer (2 * 32000, SDS-PAGE); Streptomyces fradiae [Bauer 1988, Kreuzman 1988]

Molecular weight:
- 32000 Da (2 * 32000, SDS-PAGE); Streptomyces fradiae [Bauer 1988, Kreuzman 1988]
- 65000 Da; Streptomyces fradiae [Kreuzman 1988]
- 65000 Da (gel filtration); Streptomyces fradiae [Bauer 1988]

pH optimum:
- 7.5-8; Streptomyces fradiae [Bauer 1988]
- 7.5-8.2; Streptomyces fradiae [Seno 1981]
- 7.8; Streptomyces fradiae [Yeh 1984]
- 7.8-8; Streptomyces fradiae [Kreuzman 1988]

Temperature optimum:
- 31 °C; Streptomyces fradiae [Seno 1981, Bauer 1988, Kreuzman 1988]

Storage:
- 4°C, enzyme is unstable, about 30% activity remains after 3 h; Streptomyces fradiae [Yeh 1984]
- 4°C, quite stable in presence of 0.2 mM S-adenosyl-L-methionine and 10% ethanol, pH 7.0, stable over 6 months; Streptomyces fradiae [Bauer 1988, Kreuzman 1988]
- 4°C, very stable for 3 h in presence of 10% ethanol; Streptomyces fradiae [Yeh 1984]

Application:
- agriculture (tylosin is used in the swine industry as a growth promotant); Streptomyces fradiae [Bauer 1988]
- pharmacology (tylosin fermentation, antibiotic biosynthesis, enzyme catalyzes conversion of macrocin to tylosin in vivo); Streptomyces fradiae [Kreuzman 1988]
- pharmacology (tylosin is used in veterinary medicine for treatment of infections caused by gram-positive bacteria and mycoplasma); Streptomyces fradiae [Bauer 1988]

Enzyme: EC 2.1.1.101: macrocin O-methyltransferase.
Class: Transferases > Transferring one-carbon groups > Methyltransferases
Synonyms: macrocin methyltransferase, S-adenosyl-L-methionine-macrocin O-methyltransferase
KEGG pathways: Biosynthesis of 12-, 14- and 16-membered macrolides; Biosynthesis of secondary metabolites
MetaCyc pathways: tylosin biosynthesis
Protein:
- Streptomyces fradiae [Seno 1981, Bauer 1988, Yeh 1984, Kreuzman 1988]
- tylF (Q9S4D5); Streptomyces fradiae [Kim 2016]

References:
[Seno 1981] Seno, E.T.; Baltz, R.H. Properties of S-adenosyl-L-methionine:macrocin O-methyltransferase in extracts of Streptomyces fradiae strains which produce normal or elevated levels of tylosin and in mutants blocked in specific O-methylations (1981), Antimicrob. Agents Chemother., 20, 370-377.
[Bauer 1988] Bauer, N.J.; Kreuzman, A.J.; Dotzlaf, J.E.; Yeh, W.K. Purification, characterization, and kinetic mechanism of S-adenosyl-L-methionine:macrocin O-methyltransferase from Streptomyces fradiae (1988), J. Biol. Chem., 263, 15619-15625.
[Yeh 1984] Yeh, W.K.; Bauer, N.J.; Dotzlaf, J.E. High-performance liquid chromatographic assay for S-adenosyl-L-methionine: macrocin O-methyltransferase (1984), J. Chromatogr., 288, 157-165.
[Kreuzman 1988] Kreuzman, A.J.; Turner, J.R.; Yeh, W.K. Two distinctive O-methyltransferases catalyzing penultimate and terminal reactions of macrolide antibiotic (tylosin) biosynthesis. Substrate specificity, enzyme inhibition, and kinetic mechanism (1988), J. Biol. Chem., 263, 15626-15633.
[Kim 2016] Kim, E.; Song, M.; Kim, M.; Beom, J.; Lee, E.; Kim, D.; Nam, S.; Yoon, Y. Characterization of the two methylation steps involved in the biosynthesis of mycinose in tylosin (2016), J. Nat. Prod., 79, 2014-2021 .